Organism: Homo sapiens

Transport:
L-Leucine: Extracellular Space => Cytosol; transporter in Cell Membrane

Function:
Sodium-independent, high-affinity transport of large neutral amino acids such as phenylalanine, tyrosine, leucine, arginine and tryptophan, when associated with SLC3A2/4F2hc. Involved in cellular amino acid uptake. Acts as an amino acid exchanger. Involved in the transport of L-DOPA across the blood- brain barrier, and that of thyroid hormones triiodothyronine (T3) and thyroxine (T4) across the cell membrane in tissues such as placenta. Plays a role in neuronal cell proliferation (neurogenesis) in brain. Involved in the uptake of methylmercury (MeHg) when administered as the L-cysteine or D,L-homocysteine complexes, and hence plays a role in metal ion homeostasis and toxicity. Involved in the cellular activity of small molecular weight nitrosothiols, via the stereoselective transport of L- nitrosocysteine (L-CNSO) across the transmembrane. May play an important role in high-grade gliomas. Mediates blood-to-retina L- leucine transport across the inner blood-retinal barrier which in turn may play a key role in maintaining large neutral amino acids as well as neurotransmitters in the neural retina. Acts as the major transporter of tyrosine in fibroblasts

Enzyme or complex: Large neutral amino acids transporter small subunit 1 (SLC7A5, UniProt Q01650)